Antigen presentation process
Personalized cancer vaccination in head and neck cancer. Hirofumi Shibata, et al. Cancer Sci. 2021 Mar;112(3):978-988. PMC7935792, F2

Antigen presentation process. Tumor antigen‐derived proteins are taken up in antigen‐presenting cells by phagocytosis or endocytosis. In the MHC‐I pathway, proteins are degraded by the proteasome and enter into the endoplasmic reticulum (ER) through transporter associated with antigen processing (TAP). Subsequently, 8‐11 residues peptides are loaded onto the MHC‐I molecule and translocate to the cell surface where they could activate CD8+ T cells through cross‐presentation. In the MHC‐II pathway, endosomes or lysosomes take up tumor antigen‐derived proteins and digest them to 10‐30 (optimal 12‐16) residues peptides, which bind with MHC‐II for CD4+ T cell activation. Antigen‐specific CD4+/CD8+ T cells are activated by conventional type 1 dendritic cells (cDC1s) through T cell receptor (TCR) and costimulatory molecules. Various cytokines, including interleukin (IL)‐2 and IL‐21 from CD4+ T cells, especially type 1 helper cells, and IL‐15, IL‐12, and type I interferons from dendritic cells are produced. In part, these cytokines support differentiation and proliferation of CD8+ T cells

Text mining of the figure suggests these Homo sapiens genes: CD4, CD28, CD80, CD86, CD40
